Growth factors and nutrients by activation of mTOR inhibits autophagy and promotes protein synthesis
mTOR and Aging: An Old Fashioned Dress. Giovanni Stallone, et al. Int J Mol Sci. 2019 Jun;20(11):2774. PMC6600378, F1

Growth factors and nutrients by activation of mTOR inhibits autophagy and promotes protein synthesis. This may promote cellular stress (protein aggregation, organelle dysfunction, and oxidative stress), which might lead to damage accumulation, reduction in cell function and induces stem cell exhaustion, which reduces tissue repair and promotes tissue dysfunction. Thus, mTor activation pathway promotes the development of aging diseases. (blue and red) indicates activation, indicates inhibition.
